Cortodoxone
Gallus gallus, Comparative Toxicogenomics Database, MeSH D003350

Interactions in context:
- Cortodoxone inhibits the reaction [sodium arsenite results in increased expression of FOS mRNA] (PMID 23458687)
- Cortodoxone inhibits the reaction [sodium arsenite results in increased expression of NFKB1 mRNA] (PMID 23458687)
